# Spro_3719 regulon

Organism: Klebsiella pneumoniae subsp. pneumoniae MGH 78578
Source: RegPrecise 3
Regulator type: Transcription factor
Size: 1 genes in 1 operons
Method: comparative genomics reconstruction; positions are relative to the first gene's start codon

Regulated operons:
Operon PF02627
  Site: TTATGGTCTGCT-(12)-ATATGGCTATCT-(2)-TGCAGTCCATTA at -89 (score 13.9)
  PF02627 (KPN_03003): Carboxymuconolactone decarboxylase

Regulator family: GntR/MocR
Regulator locus tag: KPN_03002
Regulog: Spro_3719 - Enterobacteriales
